MNXR161973: Phospholipid: diacylglycerol acyltransferase (16:0/20:5(5Z,8Z,11Z,14Z,17Z)/16:0)

Reaction: 1,2-Diacyl-sn-glycerol(16:0/20:5(5Z,8Z,11Z,14Z,17Z)) + Phosphatidylethanolamine(16:1(9Z)/16:0) = Triacylglycerol (16:0/20:5(5Z,8Z,11Z,14Z,17Z)/16:0) + a 1-acyl-sn-glycero-3-phosphoethanolamine (n-C16:1)
Not balanced or not checked.

The same reaction in each source database:
- BiGG PLDAGAT_PALM_EPA_PALM_PE_11_c (Phospholipid: diacylglycerol acyltransferase (16:0/20:5(5Z,8Z,11Z,14Z,17Z)/16:0)): 1-Acyl-sn-glycero-3-phosphoethanolamine (n-C16:1) + Triacylglycerol (16:0/20:5(5Z,8Z,11Z,14Z,17Z)/16:0) = 1,2-Diacyl-sn-glycerol(16:0/20:5(5Z,8Z,11Z,14Z,17Z)) + Phosphatidylethanolamine(16:1(9Z)/16:0)
